Caption: Classical bacterial glycogen structure, biosynthesis and regulation. (A) Glycogen is a very large-branched glucose homopolymer containing ~90% α-(1 → 4)-glucosidic linkages and 10% α-(1 → 6)-linkages. (B) The classical bacterial glycogen biosynthetic pathway involves the action of three enzymes: AGPase, GS; and GBE. Glycogen degradation is carried out by two enzymes: GP and GDE. (C) EcAGPase catalyzes the main regulatory step in bacterial glycogen. EcAGPase catalyzes the reaction between ATP and G1P in the presence of a divalent metal cation, Mg2+, to form ADP-Glc and PPi. ADP-Glc biosynthesis and hydrolysis directions are shown as a full and dotted lines, respectively. The two major positive and negative allosteric regulators, FBP and AMP, respectively, are shown.
Paper: The allosteric control mechanism of bacterial glycogen biosynthesis disclosed by cryoEM. Javier O. Cifuente, et al. Curr Res Struct Biol. 2020;2:89-103. PMC8244506, F1
Pathway figure: Allosteric control mechanism of bacterial glycogen biosynthesis disclosed by cryoEM
